KAT5 (Homo sapiens): relations recorded in PhosphoSitePlus

KAT5 has its phosphorylation controlled by ABL1 [PMID 23708966, 24044023, 26822153, 38349085]; CDK1 [PMID 12468530, 16103124, 18669648, 20363803, 20686112, 21552520 and 19 more]; GSK3B [PMID 12468530, 16103124, 18669648, 20363803, 20686112, 21552520 and 19 more]; MAPK11 [PMID 21712546, 23685072, 23749302, 24719451, 25159151, 25544752 and 1 more]; MAPK12 [PMID 21712546, 23685072, 23749302, 24719451, 25159151, 25544752 and 1 more]; MAPK13 [PMID 21712546, 23685072, 23749302, 24719451, 25159151, 25544752 and 1 more]; MAPK14 [PMID 21712546, 23685072, 23749302, 24719451, 25159151, 25544752 and 1 more]; VRK1 [PMID 21712546, 23685072, 23749302, 24719451, 25159151, 25544752 and 1 more].